Regulator: CDC73
Species: Saccharomyces cerevisiae S288C
Database: Saccharomyces Genome Database
Regulator gene: YLR418C, Cdc73p

Targets (92):
- PHO11 (YAR071W), acid phosphatase PHO11: microarray RNA expression level
- BNA4 (YBL098W), kynurenine 3-monooxygenase: microarray RNA expression level
- YBL111C, uncharacterized protein: microarray RNA expression level
- YBL113C, uncharacterized protein: microarray RNA expression level
- YBR116C: microarray RNA expression level
- SPP381 (YBR152W), U4/U6-U5 snRNP complex subunit SPP381: microarray RNA expression level
- GDT1 (YBR187W), putative ribosome biosynthesis protein GDT1: microarray RNA expression level
- ERV15 (YBR210W), Erv15p: microarray RNA expression level
- COS2 (YBR302C), Cos2p: microarray RNA expression level
- LEU2 (YCL018W), 3-isopropylmalate dehydrogenase: microarray RNA expression level
- AGP1 (YCL025C), amino acid transporter AGP1: microarray RNA expression level
- FUS1 (YCL027W), Fus1p: microarray RNA expression level
- CHA1 (YCL064C), L-serine/L-threonine ammonia-lyase CHA1: microarray RNA expression level
- VCX1 (YDL128W), Vcx1p: microarray RNA expression level
- YDL241W, uncharacterized protein: microarray RNA expression level
- PHM6 (YDR281C), Phm6p: microarray RNA expression level
- MFA1 (YDR461W), mating pheromone a: microarray RNA expression level
- YEL076C-A, uncharacterized protein: microarray RNA expression level
- SER3 (YER081W), phosphoglycerate dehydrogenase SER3: microarray RNA expression level
- STE2 (YFL026W), alpha-factor pheromone receptor STE2: microarray RNA expression level
- COS4 (YFL062W), Cos4p: microarray RNA expression level
- YFL064C, uncharacterized protein: microarray RNA expression level
- YFL066C, Y' element ATP-dependent helicase: microarray RNA expression level
- YFL068W, uncharacterized protein: microarray RNA expression level
- ULI1 (YFR026C), Uli1p: microarray RNA expression level
- BNA6 (YFR047C), nicotinate-nucleotide diphosphorylase (carboxylating): microarray RNA expression level
- AGA2 (YGL032C), Aga2p: microarray RNA expression level
- HOP2 (YGL033W), Hop2p: microarray RNA expression level
- YGL039W, carbonyl reductase (NADPH-dependent): microarray RNA expression level
- MF(ALPHA)2 (YGL089C), Mf(Alpha)2p: microarray RNA expression level
- YGR176W: microarray RNA expression level
- YHB1 (YGR234W), flavohemoglobin: microarray RNA expression level
- YGR259C: microarray RNA expression level
- TNA1 (YGR260W), Tna1p: microarray RNA expression level
- YHL049C, uncharacterized protein: microarray RNA expression level
- YHL050C, uncharacterized protein: microarray RNA expression level
- GPA1 (YHR005C), guanine nucleotide-binding protein subunit alpha: microarray RNA expression level
- PHO12 (YHR215W), acid phosphatase PHO12: microarray RNA expression level
- YHR218W, uncharacterized protein: microarray RNA expression level
- YHR219W, uncharacterized protein: microarray RNA expression level
- BAR1 (YIL015W), aspartyl protease BAR1: microarray RNA expression level
- SYG1 (YIL047C), Syg1p: microarray RNA expression level
- YIL082W: microarray RNA expression level
- CSS1 (YIL169C), Css1p: microarray RNA expression level
- PAU14 (YIL176C), seripauperin PAU14: microarray RNA expression level
- ELO1 (YJL196C), fatty acid elongase ELO1: microarray RNA expression level
- PAU1 (YJL223C), seripauperin PAU1: microarray RNA expression level
- BNA1 (YJR025C), 3-hydroxyanthranilate 3,4-dioxygenase: microarray RNA expression level
- HMS2 (YJR147W), Hms2p: microarray RNA expression level
- APE1 (YKL103C), metalloaminopeptidase APE1: microarray RNA expression level
- YKL177W: microarray RNA expression level
- STE3 (YKL178C), Ste3p: microarray RNA expression level
- YLL053C, uncharacterized protein: microarray RNA expression level
- PAU18 (YLL064C), seripauperin PAU18: microarray RNA expression level
- AFB1 (YLR040C), Afb1p: microarray RNA expression level
- YLR041W: microarray RNA expression level
- NFG1 (YLR042C), Nfg1p: microarray RNA expression level
- BNA5 (YLR231C), kynureninase: microarray RNA expression level
- YLR232W: microarray RNA expression level
- NIT3 (YLR351C), putative hydrolase: microarray RNA expression level
- ILV5 (YLR355C), ketol-acid reductoisomerase: microarray RNA expression level
- SST2 (YLR452C), GTPase-activating protein SST2: microarray RNA expression level
- YLR462W, uncharacterized protein: microarray RNA expression level
- YLR463C: microarray RNA expression level
- YLR464W, uncharacterized protein: microarray RNA expression level
- YRF1-4 (YLR466W), Y' element ATP-dependent helicase protein 1 copy 4: microarray RNA expression level
- YML133C, Y' element ATP-dependent helicase: microarray RNA expression level
- ERG8 (YMR220W), phosphomevalonate kinase: microarray RNA expression level
- SCS7 (YMR272C), fatty acid alpha-hydroxylase: microarray RNA expression level
- PYP1 (YNL010W), putative phosphoric monoester hydrolase: microarray RNA expression level
- DBP2 (YNL112W), DEAD-box ATP-dependent RNA helicase DBP2: microarray RNA expression level
- YNL146W, uncharacterized protein: microarray RNA expression level
- ATG2 (YNL242W), Atg2p: microarray RNA expression level
- YRF1-6 (YNL339C), Y' element ATP-dependent helicase protein 1 copy 6: microarray RNA expression level
- AGA1 (YNR044W), Aga1p: microarray RNA expression level
- AIF1 (YNR074C), Aif1p: microarray RNA expression level
- ARG1 (YOL058W), argininosuccinate synthase: microarray RNA expression level
- HPF1 (YOL155C), mannoprotein: microarray RNA expression level
- PAU20 (YOL161C), seripauperin PAU20: microarray RNA expression level
- TIR2 (YOR010C), putative GPI-anchored mannoprotein: microarray RNA expression level
- WTM2 (YOR229W), transcriptional modulator: microarray RNA expression level
- DFR1 (YOR236W), dihydrofolate reductase: microarray RNA expression level
- SRL1 (YOR247W), Srl1p: microarray RNA expression level
- CIR2 (YOR356W), electron-transferring-flavoprotein dehydrogenase: microarray RNA expression level
- FIT2 (YOR382W), Fit2p: microarray RNA expression level
- FIT3 (YOR383C), Fit3p: microarray RNA expression level
- FEX1 (YOR390W), fluoride transporter: microarray RNA expression level
- ALD6 (YPL061W), aldehyde dehydrogenase (NADP(+)) ALD6: microarray RNA expression level
- SSU1 (YPL092W), Ssu1p: microarray RNA expression level
- FEX2 (YPL279C), fluoride transporter: microarray RNA expression level
- YRF1-7 (YPL283C), Y' element ATP-dependent helicase protein 1 copy 7: microarray RNA expression level
- YPR059C: microarray RNA expression level
